Pathway figure: Cross talk between the p53 and p16 pathways through DDR
Paper: Real-time in vivo imaging of p16Ink4a reveals cross talk with p53. Kimi Yamakoshi, et al. J Cell Biol. 2009 Aug 10;186(3):393-407. PMC2728398, F9
Candidate Homo sapiens genes, from OCR of the figure and alias matching: TP53, CDKN2A, DNMT1, HRAS, NRAS, KRAS

Caption: Cross talk between the p53 and p16 pathways through DDR. Although oncogenic Ras signaling has a potential to activate p16Ink4a gene expression, this effect is initially counteracted by an elevation of DNMT1 level and thereby causes a strong proliferative burst, resulting in the accumulation of DNA damage. The accumulation of DNA damage activates ROS production, which in turn blocks DNMT1 gene expression, thereby causing epigenetic derepression of p16Ink4a gene expression and thus senescence cell cycle arrest. This pathway is counterbalanced by the p53 pathway because p53 is immediately activated by DNA damage and blocks proliferation of damaged cells that cause further accumulation of DNA damage. Thus, the DDR pathway activating p16Ink4a expression is accelerated in the event of p53 inactivation.
